MNXR187565: reaction in the MetaNetX namespace

Reaction: 5-Phosphomononucleotides + a single stranded DNA = Double-Stranded-DNAs + H2O
Not balanced or not checked.
Compounds:
- 5-Phosphomononucleotides (MNXM488484; seedM:cpd22160), C5H6O9P2*2, charge -4, SMILES [*][C@@H]1[C@H](OP(=O)([O-])[O-])[C@@H](COP(=O)([O-])[O-])O[C@H]1[*]
- a single stranded DNA (MNXM82158; metacycM:Single-Stranded-DNAs), C15H21O19P4*5, charge -4, SMILES [*]OP(=O)([O-])OC[C@H]1O[C@@H]([*])C[C@@H]1OP(=O)([O-])OC[C@H]1O[C@@H]([*])C[C@@H]1OP(=O)([O-])OC[C@H]1O[C@@H]([*])C[C@@H]1OP(=O)([O-])O[*]
- Double-Stranded-DNAs (MNXM732080; seedM:cpd26983), C30H42O38P8*10, charge -8, SMILES [*]OP(=O)([O-])OC[C@H]1O[C@@H]([*])C[C@@H]1OP(=O)([O-])OC[C@H]1O[C@@H]([*])C[C@@H]1OP(=O)([O-])OC[C@H]1O[C@@H]([*])C[C@@H]1OP(=O)([O-])O[*].[*]OP(=O)([O-])OC[C@H]1O[C@@H]([*])C[C@@H]1OP(=O)([O-])OC[C@H]1O[C@@H]([*])C[C@@H]1OP(=O)([O-])OC[C@H]1O[C@@H]([*])C[C@@H]1OP(=O)([O-])O[*]
- H2O (WATER; mnx:WATER), H2O, charge 0, SMILES [H]O[H]

The same reaction in each source database:
- ModelSEED rxn47648: H2O + Double-Stranded-DNAs = 5-Phosphomononucleotides + Single-Stranded-DNAs
